MNXR178988: TRANS-RXNAVI-26732.ce.brachyexp.GALACTITOL_GALACTITOL

Reaction: galactitol [side 1] + H(+) [side 1] + ADP [side 1] + phosphate [side 1] = galactitol [side 2] + ATP [side 1] + H2O [side 1]
Mass and charge balanced. Transport between compartments.

The same reaction in each source database:
- ModelSEED rxn29768 (TRANS-RXNAVI-26732.ce.brachyexp.GALACTITOL_GALACTITOL): H2O [inside] + ATP [inside] + Dulcose [outside] = ADP [inside] + Phosphate [inside] + H+ [inside] + Dulcose [inside]
